Organism: Sphingobium sp. (strain NBRC 103272 / SYK-6)

Member: Syringate O-demethylase, gene desA, UniProt G2IJ05, EC 2.1.1.-
  syringate + (6S)-5,6,7,8-tetrahydrofolate = 3-O-methylgallate + (6S)-5-methyl-5,6,7,8-tetrahydrofolate [RHEA:59840] PMID:15090517
  Evidence for the pathway: curator inference (PMID:15090517)
Member: 4-carboxy-2-hydroxymuconate-6-semialdehyde dehydrogenase, gene ligC, UniProt Q9KWL3, EC 1.1.1.312
  4-carboxy-2-hydroxymuconate semialdehyde hemiacetal + NADP(+) = 2-oxo-2H-pyran-4,6-dicarboxylate + NADPH + H(+) [RHEA:29587] PMID:11073908
  Regulation: Inhibited by p-chloromercuribenzoate (10 mM), HgCl2 (10 mM), or 5,5-dithiobis(2-nitrobenzoate) (100 mM).
  Function: Involved in the degradation of protocatechuate (PCA) via the PCA 4,5-cleavage pathway. Catalyzes the oxidation of the hemiacetal form of 4-carboxy-2-hydroxymuconate-6-semialdehyde (CHMS) to produce 2-pyrone-4,6-dicarboxylate (PDC). LigC has 10-times-higher affinity to NADP than to NAD.
Member: C alpha-dehydrogenase, gene ligD, UniProt Q01198, EC 1.-.-.-
  Function: Catalyzes the C alpha dehydrogenation of arylglycerol-beta-aryl ether (C alpha alcohol type) (compound IV).
Member: 2-pyrone-4,6-dicarboxylate hydrolase, gene ligI, UniProt O87170, EC 3.1.1.57
  2-oxo-2H-pyran-4,6-dicarboxylate + H2O = (1E)-4-oxobut-1-ene-1,2,4-tricarboxylate + H(+) [RHEA:10644] PMID:22475079, PMID:29658701
  Regulation: Strongly inhibited by 1 mM Zn(2+) ions (PubMed:9864312). Also inhibited by pyridine-2,4-dicarboxylic acid, 5-hydroxyisophthalic acid and 5,5'-dithiobis(2-nitrobenzoic acid) (Ellman reagent) (PubMed:22475079, PubMed:9864312).
  Evidence for the pathway: experimental (PMID:9864312)
Member: 2-keto-4-carboxy-3-hexenedioate hydratase, gene ligJ, UniProt G2IQQ5, EC 4.2.1.-
  (3Z)-2-oxo-4-carboxy-3-hexenedioate + H2O = (2S)-2-hydroxy-4-oxobutane-1,2,4-tricarboxylate [RHEA:58508] PMID:29658701, PMID:30207699
  Cofactors: Zn(2+)
  Function: Contributes to the degradation of lignin at the level of the protocatechuate 4,5-cleavage pathway. Catalyzes the hydration of the double bond of (3Z)-2-keto-4-carboxy-3-hexenedioate (KCH) to (4S)-4-carboxy-4-hydroxy-2-oxoadipate (CHA, also named (2S)-2-hydroxy-4-oxobutane-1,2,4-tricarboxylate) (PubMed:29658701, PubMed:30207699). Is involved in the catabolism of both vanillate and syringate (PubMed:11092855).
  Evidence for the pathway: experimental (PMID:11092855, PMID:29658701)
Member: 4-carboxy-4-hydroxy-2-oxoadipate aldolase, gene ligK, UniProt G2IQQ8, EC 4.1.3.17, 4.1.1.112
  4-hydroxy-4-methyl-2-oxoglutarate = 2 pyruvate [RHEA:22748] PMID:29658701
  2-hydroxy-4-oxobutane-1,2,4-tricarboxylate => oxaloacetate + pyruvate [RHEA:28935] PMID:12486039
  oxaloacetate + H(+) => pyruvate + CO2 [RHEA:15641] PMID:12486039
  Cofactors: Mg(2+)
  Regulation: Both CHA aldolase and oxaloacetate decarboxylase activity are activated in the presence of phosphate ion, and inhibited by N-ethylmaleimide. CHA aldolase activity is also inhibited by oxaloacetate with a Ki value of 23 uM; thus, the amount of oxaloacetate in the cells might control the production of oxaloacetate from CHA.
  Evidence for the pathway: curator inference (PMID:12486039)
Member: Vanillate/3-O-methylgallate O-demethylase, gene ligM, UniProt G2IQS7, EC 2.1.1.341
  vanillate + (6S)-5,6,7,8-tetrahydrofolate => (6S)-5-methyl-5,6,7,8-tetrahydrofolate + 3,4-dihydroxybenzoate [RHEA:52276] PMID:15743951, PMID:28373573, PMID:28429420
  3-O-methylgallate + (6S)-5,6,7,8-tetrahydrofolate => 3,4,5-trihydroxybenzoate + (6S)-5-methyl-5,6,7,8-tetrahydrofolate [RHEA:52280] PMID:15743951
  Function: Involved in the catabolism of vanillate and syringate. Catalyzes the transfer of a methyl moiety from vanillate or 3-O-methylgallate (3MGA) to tetrahydrofolate, forming protocatechuate (PCA) or gallate, respectively, and methyl-tetrahydrofolate. Has similar activities with both substrates (PubMed:15743951). Cannot use syringate (PubMed:15743951). Uses an ordered, sequential kinetic mechanism (PubMed:28373573).
  Evidence for the pathway: curator inference (PMID:15743951)

Pathway: lignin degradation (secondary metabolite metabolism) in Sphingobium sp. (strain NBRC 103272 / SYK-6).
